Regulon: HexR1 regulon
Organism: Azotobacter vinelandii AvOP
Source: RegPrecise 3
Regulator type: Transcription factor
Regulation mode: repressor (activator)
Size: 4 genes in 3 operons
Method: comparative genomics reconstruction; positions are relative to the first gene's start codon
Biological process: Central carbohydrate metabolism
Effector: 2-keto-3-deoxy-6-phosphogluconate
Regulator family: RpiR
Regulator locus tag: Avin_02030
Regulog: HexR1 - Pseudomonadaceae

Regulated operons:
Operon aceE-aceF
  Site: TTGTAGTAAAACTACAA at -114 (score 6.4)
  aceE (Avin_44900): Pyruvate dehydrogenase E1 component (EC 1.2.4.1)
  aceF (Avin_44910): Dihydrolipoamide acetyltransferase component of pyruvate dehydrogenase complex (EC 2.3.1.12)
Operon zwf
  Site: CTGTAGTTATACTACAT at -43 (score 6.1)
  zwf (Avin_02020): Glucose-6-phosphate 1-dehydrogenase (EC 1.1.1.49)
Operon hexR1
  Site: ATGTAGTATAACTACAG at -61 (score 6.1)
  hexR1 (Avin_02030): Central carbohydrate metabolism transcription regulator HexR, RpiR family
